methyl behenic acid (cpd15971) in ModelSEED biochemistry

formula C23H45O2, charge -1, mass 353.0

BiGG mbhn

Formed in:
- 2 NADPH + 3 H+ + D-methylmalonyl-CoA + Arachidic acid <=> H2O + 2 NADP + CoA + CO2 + methyl behenic acid (rxn10705)
Consumed in:
- 2 NADPH + 3 H+ + D-methylmalonyl-CoA + methyl behenic acid <=> H2O + 2 NADP + CoA + CO2 + dimethyl lignoceric acid (rxn10725)